Organism: Mus musculus

Receptors in cell-cell communication lists:
1. Ppara (Peroxisome proliferator-activated receptor alpha): listed by MEBOCOST; metabolite nuclear receptor; PMID 11923221
2. Pparg (Peroxisome proliferator-activated receptor gamma): listed by MEBOCOST; metabolite nuclear receptor; PMID 11923221

Ligand: Phytanic acid